MNXR146118: Phosphoribosyl-AMP cyclohydrolase, chloroplast

Reaction: 1-(5-phospho-beta-D-ribosyl)-5-[(5-phospho-beta-D-ribosylamino)methylideneamino]imidazole-4-carboxamide (MNXM1397) + 3 H(+) (MNXM1) = 1-(5-Phosphoribosyl)-AMP (MNXM729421) + H2O (WATER)
Mass and charge balanced.
Compounds:
- 1-(5-phospho-beta-D-ribosyl)-5-[(5-phospho-beta-D-ribosylamino)methylideneamino]imidazole-4-carboxamide (MNXM1397; chebi:58435), C15H21N5O15P2, charge -4, SMILES NC(=O)C1=C(/N=C/N[C@@H]2O[C@H](COP(=O)([O-])[O-])[C@@H](O)[C@H]2O)N([C@@H]2O[C@H](COP(=O)([O-])[O-])[C@@H](O)[C@H]2O)C=N1
- H(+) (MNXM1; mnx:PROTON), H, charge 1, SMILES [H+]
- 1-(5-Phosphoribosyl)-AMP (MNXM729421; biggM:prbamp), C15H22N5O14P2, charge -1, SMILES NC1=[N+](C2OC(COP(=O)([O-])O)C(O)C2O)C=NC2=C1N=CN2C1OC(COP(=O)([O-])O)C(O)C1O
- H2O (WATER; mnx:WATER), H2O, charge 0, SMILES [H]O[H]
EC numbers: 3.5.4.19 (phosphoribosyl-AMP cyclohydrolase)

The same reaction in each source database:
- BiGG PRACHh (Phosphoribosyl-AMP cyclohydrolase, chloroplast): 1-(5-Phosphoribosyl)-5-[(5-phosphoribosylamino)methylideneamino]imidazole-4-carboxamide = H2O H2O + 1-(5-Phosphoribosyl)-AMP
- BiGG PRAMPC (Phosphoribosyl-AMP cyclohydrolase): 1-(5-Phosphoribosyl)-5-[(5-phosphoribosylamino)methylideneamino]imidazole-4-carboxamide = H2O H2O + 1-(5-Phosphoribosyl)-AMP
- BiGG PRAMPC_1 (Phosphoribosyl AMP cyclohydrolase): 1-(5-Phosphoribosyl)-5-[(5-phosphoribosylamino)methylideneamino]imidazole-4-carboxamide = H+ + H2O H2O + 1-(5-Phosphoribosyl)-AMP
